UMP biosynthesis via de novo pathway in Nitratiruptor sp. (strain SB155-2)

Class: Pyrimidine metabolism

Sub-pathway: (S)-dihydroorotate from bicarbonate
Step 2 of 3: Aspartate carbamoyltransferase catalytic subunit, gene pyrB (NIS_0376), UniProt A6Q1Y1, EC 2.1.3.2
  carbamoyl phosphate + L-aspartate = N-carbamoyl-L-aspartate + phosphate + H(+) [RHEA:20013]
  Evidence for the pathway: by sequence model

Sub-pathway: orotate from (S)-dihydroorotate (quinone route)
Step 1 of 1: Dihydroorotate dehydrogenase (quinone), gene pyrD (NIS_0701), UniProt A6Q2V6, EC 1.3.5.2
  (S)-dihydroorotate + a quinone = orotate + a quinol [RHEA:30187]
  Cofactors: FMN
  Location: Cell membrane; Peripheral membrane protein
  Evidence for the pathway: by sequence model

Sub-pathway: UMP from orotate
Step 1 of 2: Orotate phosphoribosyltransferase, gene pyrE (NIS_1844), UniProt A6Q639, EC 2.4.2.10
  orotidine 5'-phosphate + diphosphate = orotate + 5-phospho-alpha-D-ribose 1-diphosphate [RHEA:10380]
  Cofactors: Mg(2+)
  Function: Catalyzes the transfer of a ribosyl phosphate group from 5-phosphoribose 1-diphosphate to orotate, leading to the formation of orotidine monophosphate (OMP).
  Evidence for the pathway: by sequence model
Step 2 of 2: Orotidine 5'-phosphate decarboxylase, gene pyrF (NIS_0516), UniProt A6Q2C1, EC 4.1.1.23
  orotidine 5'-phosphate + H(+) = UMP + CO2 [RHEA:11596]
  Evidence for the pathway: by sequence model
